YEATS2 (YEATS domain containing 2)
Signalling relations curated in SPIKE. Organism: Homo sapiens.

Member of: ATAC-type  (complex); ATAC-(p/CAF) (complex)
Upstream: ATR regulates (effect not stated) YEATS2 by phosphorylation. Stokes et al (Comb Lab) [Stokes 2007, PMID 18077418]
Upstream: ATM regulates (effect not stated) YEATS2 by phosphorylation [Matsuoka 2007, PMID 17525332]